lauroyl-coenzyme A
Homo sapiens, Comparative Toxicogenomics Database, MeSH C050466

Interactions in context:
- lauroyl-coenzyme A binds to and results in decreased activity of GSTA1 protein (PMID 10542059)
- [lauroyl-coenzyme A co-treated with NADP] binds to HSDL2 protein (PMID 25526675)
- [lauroyl-coenzyme A co-treated with NADP] binds to PECR protein (PMID 25526675)
